MNXR165888: methylene-fatty-acyl-phospholipid synthase

Reaction: S-adenosyl-L-homocysteine + H(+) + a 1-acyl-2-(10-methylene)-acyl-sn-glycero-3-phospholipid = S-adenosyl-L-methionine + a 1-acyl-2-(9Z)-enoyl-sn-glycero-3-phospholipid
Mass and charge balanced.
EC numbers: 2.1.1.16 (methylene-fatty-acyl-phospholipid synthase)

The same reaction in each source database:
- Rhea 17549: a 1-acyl-2-(9Z)-enoyl-sn-glycero-3-phospholipid + S-adenosyl-L-methionine = a 1-acyl-2-(10-methylene)-acyl-sn-glycero-3-phospholipid + S-adenosyl-L-homocysteine + H(+)
